EC 3.5.1.105: chitin disaccharide deacetylase (BRENDA) (part 1 of 2)
Reaction: N,N'-diacetylchitobiose + H2O = N-acetyl-beta-D-glucosaminyl-(1->4)-D-glucosamine + acetate
Class: Hydrolases > Acting on carbon-nitrogen bonds, other than peptide bonds > In linear amides
Synonyms: carbohydrate esterase family 4 chitin oligosaccharide deacetylase, CE family 4 COD, ChbG, chitin oligosaccharide deacetylase, chitooligosaccharide deacetylase, COD, Dacph, deacetylase DA1, diacetylchitobiose deacetylase, GlcNAc2 deacetylase, N,N'-diacetylchitobiose deacetylase, Pa-COD, PF0354, Ph-Dac, PH0499, Tk-Dac, TK1764, Vp-COD
MetaCyc pathways: chitin degradation I (archaea)

Kadokura, K.; Rokutani, A.; Yamamoto, M.; Ikegami, T.; Sugita, H.; Itoi, S.; Hakamata, W.; Oku, T.; Nishio, T. Purification and characterization of Vibrio parahaemolyticus extracellular chitinase and chitin oligosaccharide deacetylase involved in the production of heterodisaccharide from chitin (2007), Appl. Microbiol. Biotechnol., 75, 357-365.
Organisms: Vibrio parahaemolyticus, Vibrio parahaemolyticus KN1699
Natural substrates and products: GlcNAc-beta-1,4-GlcNAc + H2O -> GlcNAc-beta-1,4-GlcN + acetate (GlcNAc-beta-1,4-GlcN is produced from chitin by the cooperative hydrolytic reactions of both chitinase and chitin oligosaccharide deacetylase) [Vibrio parahaemolyticus, Vibrio parahaemolyticus KN1699]
Substrates and products: GlcNAc-beta-1,4-GlcNAc + H2O -> GlcNAc-beta-1,4-GlcN + acetate [Vibrio parahaemolyticus, Vibrio parahaemolyticus KN1699]; GlcNAc-beta-1,4-GlcNAc-beta-1,4-GlcNAc + H2O -> ? (20% of the activity with GlcNAc-beta-1,4-GlcNAc) [Vibrio parahaemolyticus, Vibrio parahaemolyticus KN1699]; no activity with: GlcNAc-beta-1,4-GlcNAc-beta-1,4-GlcNAc-beta-1,4-GlcNAc, GlcNAc-beta-1,4-GlcNAc-beta-1,4-GlcNAc-beta-1,4-GlcNAc-beta-1,4-GlcNAc or GlcNAc-beta-1,4-GlcNAc-beta-1,4-GlcNAc-beta-1,4-GlcNAc-beta-1,4-GlcNAc-beta-1,4-GlcNAc [Vibrio parahaemolyticus, Vibrio parahaemolyticus KN1699]
Specific activity: 31 µmol/min/mg [Vibrio parahaemolyticus]
Localisation: extracellular [Vibrio parahaemolyticus]
Subunits: x * 46000, SDS-PAGE [Vibrio parahaemolyticus]
Molecular weight: 46000 Da (x * 46000, SDS-PAGE) [Vibrio parahaemolyticus]
pH optimum: 8.5-9 [Vibrio parahaemolyticus]
Temperature optimum: 45 °C [Vibrio parahaemolyticus]
pH stability: 6-10 (37°C, 60 min, stable) [Vibrio parahaemolyticus]
Thermal stability: 40 °C (pH 7.0, 30 min, stable) [Vibrio parahaemolyticus]
Names used: chitin oligosaccharide deacetylase [Vibrio parahaemolyticus]; Pa-COD [Vibrio parahaemolyticus]

Kadokura, K.; Sakamoto, Y.; Saito, K.; Ikegami, T.; Hirano, T.; Hakamata, W.; Oku, T.; Nishio, T. Production of a recombinant chitin oligosaccharide deacetylase from Vibrio parahaemolyticus in the culture medium of Escherichia coli cells (2007), Biotechnol. Lett., 29, 1209-1215.
Organisms: Vibrio parahaemolyticus, Vibrio parahaemolyticus KN1699
Protein: KN1699 [Vibrio parahaemolyticus, Vibrio parahaemolyticus KN1699]
Substrates and products: GlcNAc-beta-1,4-GlcNAc + H2O -> GlcNAc-beta-1,4-GlcN + acetate [Vibrio parahaemolyticus, Vibrio parahaemolyticus KN1699]; GlcNAc-beta-1,4-GlcNAc-beta-1,4-GlcNAc + H2O -> ? (30% of the activity with GlcNAc-beta-1,4-GlcNAc) [Vibrio parahaemolyticus, Vibrio parahaemolyticus KN1699]; no activity with: GlcNAc-beta-1,4-GlcNAc-beta-1,4-GlcNAc-beta-1,4-GlcNAc, GlcNAc-beta-1,4-GlcNAc-beta-1,4-GlcNAc-beta-1,4-GlcNAc-beta-1,4-GlcNAc or GlcNAc-beta-1,4-GlcNAc-beta-1,4-GlcNAc-beta-1,4-GlcNAc-beta-1,4-GlcNAc-beta-1,4-GlcNAc [Vibrio parahaemolyticus, Vibrio parahaemolyticus KN1699]
Specific activity: 25.2 µmol/min/mg [Vibrio parahaemolyticus]
Subunits: x * 45000, SDS-PAGE [Vibrio parahaemolyticus]
Molecular weight: 45000 Da (x * 45000, SDS-PAGE) [Vibrio parahaemolyticus]
Cloning: production of a recombinant chitin oligosaccharide deacetylase from Vibrio parahaemolyticus in the culture medium of Escherichia coli cells. The concentration of the recombinant enzyme in the Escherichia coli culture medium is 150times higher than that of wild-type enzyme produced in the culture medium by Vibrio parahaemolyticus KN1699 [Vibrio parahaemolyticus]
Purification: recombinant [Vibrio parahaemolyticus]
Names used: chitin oligosaccharide deacetylase [Vibrio parahaemolyticus]; Pa-COD [Vibrio parahaemolyticus]

Kadokura, K.; Sakamoto, Y.; Rokutani, A.; Ikegami, T.; Hirano, T.; Yamamoto, M.; Saito, K.; Hakamata, W.; Itoi, S.; Sugita, H.; Oku, T.; Nishio, T. Purification, characterization and cloning of Vibrio parahaemolyticus chitinolytic enzymes and application to oligosaccharide production (2008), J. Appl. Glycosci., 55, 157-164.
Organisms: Vibrio parahaemolyticus, Vibrio parahaemolyticus KN1699
Substrates and products: GlcNAc-beta-1,4-GlcNAc + H2O -> GlcNAc-beta-1,4-GlcN + acetate [Vibrio parahaemolyticus, Vibrio parahaemolyticus KN1699]
Specific activity: 31 µmol/min/mg [Vibrio parahaemolyticus]
Localisation: extracellular [Vibrio parahaemolyticus]
Source tissue: cell culture [Vibrio parahaemolyticus]
Cloning: expression in Escherichia coli [Vibrio parahaemolyticus]
Names used: chitin oligosaccharide deacetylase [Vibrio parahaemolyticus]; Pa-COD [Vibrio parahaemolyticus]

Ohishi, K.; Yamagishi, M.; Ohta, T.; Motosugi, M.; Izumida, H.; Sano, H.; Adachi, K.; Miwa, T. Purification and properties of two deacetylases produced by Vibrio alginolyticus H-8 (1997), Biosci. Biotechnol. Biochem., 61, 1113-1117.
Organisms: Vibrio alginolyticus, Vibrio alginolyticus H-8
Protein: deaA (Q99PX1) [Vibrio alginolyticus, Vibrio alginolyticus H-8]
Substrates and products: GlcNAc-beta-(1-4)-GlcNAc + H2O -> GlcNAc-beta-(1-4)-GlcN + acetate (i.e. 2-(acetylamino)-4-O-[2-(acetylamino)-2-deoxy-beta-D-glucopyranosyl]-2-deoxy-D-glucopyranose. No activity with chitotriose, chitotetraose, chitopentaose and chitohexaose. The 2-acetamido group is completely hydrolyzed within 3 h, no hydrolysis of 2'-acetamide group occurs; product: i.e. 4-O-(N-acetyl-beta-D-glucosaminyl)-D-glucosamine) [Vibrio alginolyticus, Vibrio alginolyticus H-8]
Inhibitors (-): Ag+ (1 mM AgNO3, complete inhibition) [Vibrio alginolyticus]; Al3+ (1 mM AlCl3, 30% inhibition) [Vibrio alginolyticus]; Cu2+ (1 mM CuCl2, 53% inhibition) [Vibrio alginolyticus]; Fe2+ (1 mM FeSO4, 26% inhibition) [Vibrio alginolyticus]; Hg2+ (1 mM HgCl2, complete inhibition) [Vibrio alginolyticus]; Sn2+ (1 mM SnCl2, 44% inhibition) [Vibrio alginolyticus]
Specific activity: 32.2 µmol/min/mg [Vibrio alginolyticus]
Subunits: x * 48000, SDS-PAGE [Vibrio alginolyticus]
Molecular weight: 48000 Da (x * 48000, SDS-PAGE) [Vibrio alginolyticus]
pH optimum: 8.5-9 [Vibrio alginolyticus]
pH range: 6.5-11 (pH 6.5: about 45% of maximal activity, pH 11: about 55% of maximal activity) [Vibrio alginolyticus]
Temperature optimum: 45 °C [Vibrio alginolyticus]
Temperature range: 30-50 °C (about 50% of maximal activity at 30°C and 50°C) [Vibrio alginolyticus]
pI: 3.3 (isoelectric focusing) [Vibrio alginolyticus]
pH stability: 4 (37°C, 20 min, about 75% loss of activity) [Vibrio alginolyticus]; 5 (37°C, 20 min, about 40% loss of activity) [Vibrio alginolyticus]; 7-11 (37°C, 20 min, stable) [Vibrio alginolyticus]
Thermal stability: 30 °C (pH 7.5, 30 min, about 10% loss of activity) [Vibrio alginolyticus]; 50 °C (pH 7.5, 30 min, about 40% loss of activity) [Vibrio alginolyticus]; 70 °C (pH 7.5, 30 min, about 80% loss of activity) [Vibrio alginolyticus]
Names used: deacetylase DA1 [Vibrio alginolyticus]

Hirano, T.; Kadokura, K.; Ikegami, T.; Shigeta, Y.; Kumaki, Y.; Hakamata, W.; Oku, T.; Nishio, T. Heterodisaccharide 4-O-(N-acetyl-beta-D-glucosaminyl)-D-glucosamine is a specific inducer of chitinolytic enzyme production in Vibrios harboring chitin oligosaccharide deacetylase genes (2009), Glycobiology, 19, 1046-1053.
Organisms: no activity in Vibrio furnissii, no activity in Vibrio nereis, no activity in Vibrio orientalis, Vibrio alginolyticus, Vibrio campbellii, Vibrio cholerae serotype O1, Vibrio cholerae serotype O1 RIMD2203102, Vibrio parahaemolyticus KN1699, Vibrio parahaemolyticus RIMD2210633, Vibrio parahaemolyticus, Vibrio proteolyticus
Protein: strain RIMD2223001 [no activity in Vibrio furnissii]; strain NBRC15637 [no activity in Vibrio nereis]; strain NBRC15638 [no activity in Vibrio orientalis]; strain NBRC15630 [Vibrio alginolyticus]; strain NBRC15631 [Vibrio campbellii]; cod1 (A6P4T5) (cod1 (A6P4T5): strain KN1699) [Vibrio parahaemolyticus]; strain NBRC13287 [Vibrio proteolyticus]
Natural substrates and products: GlcNAc-beta-(1,4)-GlcNAc + H2O -> GlcNAc-beta-(1,4)-GlcN + acetate (i.e. 2-(acetylamino)-4-O-[2-(acetylamino)-2-deoxy-beta-D-glucopyranosyl]-2-deoxy-D-glucopyranose. Besides being a nutrient, the heterodisaccharide product 4-O-(N-acetyl-beta-D-glucosaminyl)-D-glucosamine is a unique inducer of chitinase production in Vibrio bacteria that have the chitin oligosaccharide deacetylase producing ability. Chitin oligosaccharide deacetylase involved in the synthesis of this signal compound is one of the key enzymes in the chitin catabolic cascade of chitinolytic Vibrio strains) [Vibrio parahaemolyticus, Vibrio parahaemolyticus RIMD2210633, Vibrio parahaemolyticus KN1699]
Substrates and products: GlcNAc-beta-(1,4)-GlcNAc + H2O -> GlcNAc-beta-(1,4)-GlcN + acetate (i.e. 2-(acetylamino)-4-O-[2-(acetylamino)-2-deoxy-beta-D-glucopyranosyl]-2-deoxy-D-glucopyranose; product: i.e. 4-O-(N-acetyl-beta-D-glucosaminyl)-D-glucosamine) [Vibrio parahaemolyticus, Vibrio parahaemolyticus RIMD2210633, Vibrio parahaemolyticus KN1699]; GlcNAc-beta-(1-4)-GlcNAc + H2O -> GlcNAc-beta-(1-4)-GlcN + acetate [Vibrio parahaemolyticus, Vibrio proteolyticus, Vibrio cholerae serotype O1, Vibrio alginolyticus, Vibrio campbellii, Vibrio parahaemolyticus RIMD2210633, Vibrio cholerae serotype O1 RIMD2203102, Vibrio parahaemolyticus KN1699]
Expression: up-regulated (the COD activity in the culture fluid to which GlcNAc-GlcN is added is higher than that to which (GlcNAc)2 is added) [Vibrio parahaemolyticus, Vibrio proteolyticus, Vibrio cholerae serotype O1, Vibrio alginolyticus, Vibrio campbellii]
Localisation: extracellular [Vibrio parahaemolyticus]
Names used: carbohydrate esterase family 4 chitin oligosaccharide deacetylase [Vibrio parahaemolyticus]; CE family 4 COD [Vibrio parahaemolyticus, Vibrio proteolyticus, Vibrio cholerae serotype O1, Vibrio alginolyticus, Vibrio campbellii]; chitin oligosaccharide deacetylase [Vibrio parahaemolyticus, Vibrio proteolyticus, Vibrio cholerae serotype O1, Vibrio alginolyticus, Vibrio campbellii]; COD [Vibrio parahaemolyticus, Vibrio proteolyticus, Vibrio cholerae serotype O1, Vibrio alginolyticus, Vibrio campbellii]

Ohishi, K.; Murase, K.; Ohta, T.; Etoh, H. Cloning and sequencing of the deacetylase gene from Vibrio alginolyticus H-8 (2000), J. Biosci. Bioeng., 90, 561-563.
Organisms: Vibrio alginolyticus, Vibrio alginolyticus H-8
Protein: deaA (Q99PX1) (H-8) [Vibrio alginolyticus, Vibrio alginolyticus H-8]
Subunits: x * 44700, calculated from sequence [Vibrio alginolyticus]
Molecular weight: 44700 Da (x * 44700, calculated from sequence) [Vibrio alginolyticus]
Names used: deacetylase DA1 [Vibrio alginolyticus]

Hirano, T.; Aoki, M.; Kadokura, K.; Kumaki, Y.; Hakamata, W.; Oku, T.; Nishio, T. Heterodisaccharide 4-O-(N-acetyl-beta-D-glucosaminyl)-D-glucosamine is an effective chemotactic attractant for Vibrio bacteria that produce chitin oligosaccharide deacetylase (2011), Lett. Appl. Microbiol., 53, 161-166.
Organisms: no activity in Vibrio furnissii, no activity in Vibrio furnissii RIMD2223001, no activity in Vibrio nereis, no activity in Vibrio nereis NBRC15637, Vibrio alginolyticus, Vibrio alginolyticus NBRC15630, Vibrio parahaemolyticus, Vibrio parahaemolyticus KN1699, Vibrio parahaemolyticus RIMD2210633
Natural substrates and products: GlcNAc-beta-(1,4)-GlcNAc + H2O -> GlcNAc-beta-(1,4)-GlcN + acetate (i.e. N,N-diacetylchitobiose) [Vibrio parahaemolyticus, Vibrio alginolyticus, Vibrio parahaemolyticus RIMD2210633, Vibrio parahaemolyticus KN1699, Vibrio alginolyticus NBRC15630]
Names used: chitin oligosaccharide deacetylase [Vibrio parahaemolyticus, Vibrio alginolyticus]; COD [Vibrio parahaemolyticus, Vibrio alginolyticus]

Tanaka, T.; Fukui, T.; Fujiwara, S.; Atomi, H.; Imanaka, T. Concerted action of diacetylchitobiose deacetylase and exo-beta-D-glucosaminidase in a novel chitinolytic pathway in the hyperthermophilic archaeon Thermococcus kodakaraensis KOD1 (2004), J. Biol. Chem., 279, 30021-30027.
Organisms: Thermococcus kodakarensis
Protein: dac (Q6F4N1)
Natural substrates and products: 2-(acetylamino)-4-O-[2-(acetylamino)-2-deoxy-beta-D-glucopyranosyl]-2-deoxy-beta-D-glucopyranose + H2O -> 2-acetamido-4-O-(2-amino-2-deoxy-beta-D-glucopyranosyl)-2-deoxy-D-glucose + acetate (i.e. N,N'-diacetylchitobiose, the enzyme is probably involved in archaeal chitin catabolic pathway)
Substrates and products: 2-(acetylamino)-4-O-[2-(acetylamino)-2-deoxy-beta-D-glucopyranosyl]-2-deoxy-beta-D-glucopyranose + H2O -> 2-acetamido-4-O-(2-amino-2-deoxy-beta-D-glucopyranosyl)-2-deoxy-D-glucose + acetate (i.e. N,N'-diacetylchitobiose, the deacetylation site is specific to the nonreducing end residue of (GlcNAc)(2). The enzyme can also deacetylate N-acetyl-D-glucosamine (cf. EC 3.5.1.33)); GlcNAc-beta-1,4-GlcNAc-beta-1,4-GlcNAc + H2O -> GlcNAc-beta-1,4-GlcNAc-beta-1,4-GlcN + acetate (specific deacetylation at the nonreducing GlcNAc residue); GlcNAc-beta-1,4-GlcNAc-beta-1,4-GlcNAc-beta-1,4-GlcNAc + H2O -> GlcNAc-beta-1,4-GlcNAc-beta-1,4-GlcNAc-beta-1,4-GlcN + acetate (specific deacetylation at the nonreducing GlcNAc residue); GlcNAc-beta-1,4-GlcNAc-beta-1,4-GlcNAc-beta-1,4-GlcNAc-beta-1,4-GlcNAc + H2O -> GlcNAc-beta-1,4-GlcNAc-beta-1,4-GlcNAc-beta-1,4-GlcNAc-beta-1,4-GlcN + acetate (specific deacetylation at the nonreducing GlcNAc residue)
KM: 31.8 mM for 2-(acetylamino)-4-O-[2-(acetylamino)-2-deoxy-beta-D-glucopyranosyl]-2-deoxy-beta-D-glucopyranose (pH 8.5, 75°C); 98 mM for GlcNAc-beta-1,4-GlcNAc-beta-1,4-GlcNAc (pH 8.5, 75°C)
kcat/KM: 0.0068 mM-1 s-1 for GlcNAc-beta-1,4-GlcNAc-beta-1,4-GlcNAc (pH 8.5, 75°C); 0.77 mM-1 s-1 for 2-(acetylamino)-4-O-[2-(acetylamino)-2-deoxy-beta-D-glucopyranosyl]-2-deoxy-beta-D-glucopyranose (pH 8.5, 75°C)
Expression: up-regulated (the transcription is specifically induced by GlcNAc2, suggesting the function of this gene in chitin catabolism in vivo. GlcNAc can not act as an inducer)
Localisation: cytoplasm
Subunits: homohexamer (6 * 30000, SDS-PAGE)
Molecular weight: 30000 Da (6 * 30000, SDS-PAGE); 160000 Da (gel filtration)
pH optimum: 8 (assay at); 8.5
Temperature optimum: 70 °C (assay at); 75 °C
Temperature range: 37-100 °C (activity levels at 37°C and 100°C are about 20% of that observed at the optimal temperature (75°C))
Cloning: expression in Escherichia coli
Names used: diacetylchitobiose deacetylase; GlcNAc2 deacetylase; Tk-Dac; TK1764 (locus name)

Mine, S.; Ikegami, T.; Kawasaki, K.; Nakamura, T.; Uegaki, K. Expression, refolding, and purification of active diacetylchitobiose deacetylase from Pyrococcus horikoshii (2012), Protein Expr. Purif., 84, 265-269.
Organisms: Pyrococcus horikoshii, Pyrococcus horikoshii DSM 12428
Protein: PH0499 (O58235) [Pyrococcus horikoshii, Pyrococcus horikoshii DSM 12428]
Natural substrates and products: 2-(acetylamino)-4-O-[2-(acetylamino)-2-deoxy-beta-D-glucopyranosyl]-2-deoxy-beta-D-glucopyranose + H2O -> 2-acetamido-4-O-(2-amino-2-deoxy-beta-D-glucopyranosyl)-2-deoxy-D-glucose + acetate (i.e. N,N'-diacetylchitobiose, the enzyme is involved in chitin catabolic pathway) [Pyrococcus horikoshii, Pyrococcus horikoshii DSM 12428]
Substrates and products: 2-(acetylamino)-4-O-[2-(acetylamino)-2-deoxy-beta-D-glucopyranosyl]-2-deoxy-beta-D-glucopyranose + H2O -> 2-acetamido-4-O-(2-amino-2-deoxy-beta-D-glucopyranosyl)-2-deoxy-D-glucose + acetate (i.e. N,N'-diacetylchitobiose, the deacetylation site is specific to the nonreducing end residue of (GlcNAc)(2). The enzyme can also deacetylate N-acetyl-D-glucosamine (cf. EC 3.5.1.33)) [Pyrococcus horikoshii, Pyrococcus horikoshii DSM 12428]
Subunits: homohexamer (6 * 31595, calculated from sequence) [Pyrococcus horikoshii]
Molecular weight: 31595 Da (6 * 31595, calculated from sequence) [Pyrococcus horikoshii]; 174000 Da (gel filtration) [Pyrococcus horikoshii]
Cloning: overexpressed as inclusion bodies in Escherichia coli Rosetta (DE3) pLys. The insoluble inclusion body is solubilized and reactivated through a refolding procedure [Pyrococcus horikoshii]
Names used: diacetylchitobiose deacetylase [Pyrococcus horikoshii]; Ph-Dac [Pyrococcus horikoshii]; PH0499 (locus name) [Pyrococcus horikoshii]

Mine, S.; Niiyama, M.; Hashimoto, W.; Ikegami, T.; Koma, D.; Ohmoto, T.; Fukuda, Y.; Inoue, T.; Abe, Y.; Ueda, T.; Morita, J.; Uegaki, K.; Nakamura, T. Expression from engineered Escherichia coli chromosome and crystallographic study of archaeal N,N'-diacetylchitobiose deacetylase (2014), FEBS J., 281, 2584-2596.
Organisms: Pyrococcus furiosus, Pyrococcus horikoshii
Protein: PF0354 (Q8U3V1) [Pyrococcus furiosus]; PH0499 (O58235) [Pyrococcus horikoshii]
Inhibitors (-): Zinc [Pyrococcus furiosus]; Zinc (the catalytic zinc that is situated at the end of the intermolecular cleft is coordinated by three side chain ligands from His44, Asp47, and His155, and by a phosphate ion derived from the crystallization reservoir solution) [Pyrococcus horikoshii]
Subunits: hexamer (comprised of two trimers. An intermolecular cleft is formed by two polypeptides in the trimeric assembly) [Pyrococcus horikoshii, Pyrococcus furiosus]
Thermal stability: 85 °C (thermostable up to) [Pyrococcus horikoshii, Pyrococcus furiosus]
Crystal structure: crystal structure is determined at resolutions of 1.54 A [Pyrococcus furiosus]; crystal structure is determined at resolutions of 2.0 A [Pyrococcus horikoshii]
Cloning: expression of the soluble recombinant protein in Escherichia coli [Pyrococcus horikoshii, Pyrococcus furiosus]
Names used: N,N'-diacetylchitobiose deacetylase [Pyrococcus horikoshii, Pyrococcus furiosus]; PF0354 (locus name) [Pyrococcus furiosus]; PH0499 (locus name) [Pyrococcus horikoshii]

Nakamura, T.; Niiyama, M.; Hashimoto, W.; Ida, K.; Abe, M.; Morita, J.; Uegaki, K. Multiple crystal forms of N,N'-diacetylchitobiose deacetylase from Pyrococcus furiosus (2015), Acta Crystallogr. Sect. F, 71, 657-662.
Organisms: Pyrococcus furiosus
Protein: PF0354 (Q8U3V1)
Crystal structure: the native enzyme and its selenomethionine derivative are crystallized and analyzed in the presence and absence of cadmium ion
Names used: PF0354 (locus name)

Hirano, T.; Sugiyama, K.; Sakaki, Y.; Hakamata, W.; Park, S.Y.; Nishio, T. Structure-based analysis of domain function of chitin oligosaccharide deacetylase from Vibrio parahaemolyticus (2015), FEBS Lett., 589, 145-151.
Organisms: Vibrio parahaemolyticus, Vibrio parahaemolyticus KN1699
Protein: cod1 (A6P4T5) [Vibrio parahaemolyticus, Vibrio parahaemolyticus KN1699]
Natural substrates and products: GlcNAc-beta-(1,4)-GlcNAc + H2O -> GlcNAc-beta-(1,4)-GlcN + acetate [Vibrio parahaemolyticus, Vibrio parahaemolyticus KN1699]
Metals and ions: Zn2+ (one Zn2+ ion is bound in the active site pocket. The zinc ion is coordinated by the triad consisting of an aspartic acid residue (Asp36) and two histidine residues (His93 and His97), which are located near the zinc ion) [Vibrio parahaemolyticus]
KM: 0.24 mM for GlcNAc-beta-(1,4)-GlcNAc (pH 7.0, 37°C, recombinant enzyme) [Vibrio parahaemolyticus]; 1.93 mM for GlcNAc-beta-(1,4)-GlcNAc (pH 7.0, 37°C, recombinant mutant enzyme lacking the carbohydrate-binding domains) [Vibrio parahaemolyticus]
kcat: 21.6 s-1 for GlcNAc-beta-(1,4)-GlcNAc (pH 7.0, 37°C, recombinant mutant enzyme lacking the carbohydrate-binding domains) [Vibrio parahaemolyticus]; 29.5 s-1 for GlcNAc-beta-(1,4)-GlcNAc (pH 7.0, 37°C, recombinant enzyme) [Vibrio parahaemolyticus]
kcat/KM: 11.2 mM-1 s-1 for GlcNAc-beta-(1,4)-GlcNAc (pH 7.0, 37°C, recombinant mutant enzyme lacking the carbohydrate-binding domains) [Vibrio parahaemolyticus]; 122 mM-1 s-1 for GlcNAc-beta-(1,4)-GlcNAc (pH 7.0, 37°C, recombinant enzyme) [Vibrio parahaemolyticus]
Function: evolution (the enzyme belongs to the carbohydrate esterase family 4. Amino acid residues that officiate as the metal ion-binding triad and general acidbase catalysts are generally conserved in other Zn-dependent deacetylases) [Vibrio parahaemolyticus]; His291 and Asp35, which are in the vicinity of the zinc ion-binding triad, act as the catalytic base and acid, respectively. The enzyme comprises one polysaccharide deacetylase domain and two carbohydrate-binding domains. The carbohydrate-binding domains are unlikely to affect the configuration of the active center residues in active site of polysaccharide deacetylase domain, overview [Vibrio parahaemolyticus]; physiological function (the enzyme generates beta-N-acetyl-D-glucosaminyl-(1,4)-D-glucosamine from (GlcNAc)2, in strain KN1699, GlcNAc-GlcN is an end product of chitin degradation outside the cell) [Vibrio parahaemolyticus]
Variants: removal of the carbohydrate-binding domains is unlikely to affect the configuration of the active center residues in the polysaccharide deacetylase domain, although that of amino acid residues interacting with (GlcNAc)2 changes slightly [Vibrio parahaemolyticus]
Subunits: the enzyme comprises one polysaccharide deacetylase domain and two carbohydrate-binding domains [Vibrio parahaemolyticus]
pH optimum: 7 (assay at) [Vibrio parahaemolyticus]
Temperature optimum: 37 °C (assay at) [Vibrio parahaemolyticus]
Crystal structure: purified recombinant enzyme, hanging drop vapor diffusion method, mixing of 20 mg/ml protein in 20 mM sodium phosphate, pH 7.0, with an equal volume of reservoir solution containing 0.1 M Tris-HCl, pH 7.0, 10% w/v PEG 8000, and 0.2 M MgCl2, 4 weeks, 20°C, X-ray diffraction structure determination and analysis at 1.35 A resolution [Vibrio parahaemolyticus]
Cloning: recombinant expression of wild-type and mutant enzymes in Escherichia coli strain BL21(DE3) [Vibrio parahaemolyticus]
Purification: recombinant wild-type and mutant enzymes from Escherichia coli strain BL21(DE3) by ammonium sulfate fractionation, anion exchange chromatography and gel filtration [Vibrio parahaemolyticus]
Names used: chitin oligosaccharide deacetylase [Vibrio parahaemolyticus]; Vp-COD [Vibrio parahaemolyticus]

Verma, S.; Mahadevan, S. The ChbG gene of the chitobiose (chb) operon of Escherichia coli encodes a chitooligosaccharide deacetylase (2012), J. Bacteriol., 194, 4959-4971.
Organisms: Escherichia coli, Escherichia coli BW25113
Protein: chbG (P37794) (gene chbG or ydjC; gene chbG or ydjC, encoded in the chb operon) [Escherichia coli, Escherichia coli BW25113]
Natural substrates and products: GlcNAc-beta-(1,4)-GlcNAc + H2O -> GlcNAc-beta-(1,4)-GlcN + acetate [Escherichia coli, Escherichia coli BW25113]; GlcNAc-beta-1,4-GlcNAc-beta-1,4-GlcNAc + H2O -> GlcNAc-beta-1,4-GlcNAc-beta-1,4-GlcN + acetate [Escherichia coli, Escherichia coli BW25113]
Function: evolution (the enzyme is an evolutionarily conserved protein that belongs to the the YdjC family of proteins) [Escherichia coli]; metabolism (deacetylated chitobiose and chitotriose provide the induction signal necessary for the activation of the ChbR regulator) [Escherichia coli]; three conserved residues Asp11, His61, and His125 form the catalytic triad [Escherichia coli]; physiological function (the monodeacetylase that is essential for growth on the acetylated chitooligosaccharides chitobiose and chitotriose but is dispensable for growth on cellobiose and chitosan dimer, the deacetylated form of chitobiose. Activation of the chb promoter by the regulatory protein ChbR is dependent on ChbG, deacetylation of chitobiose-6-phosphate and chitotriose-6-phosphate is necessary for their recognition by ChbR as inducers. ChbR-independent expression of the permease and phospho-beta-glucosidase from a heterologous promoter did not support growth on both chitobiose and chitotriose in the absence of chbG, suggesting an additional role of chbG in the hydrolysis of chitooligosaccharides) [Escherichia coli]
Variants: F146L (site-directed mutagenesis) [Escherichia coli]; K184E (site-directed mutagenesis) [Escherichia coli]; growth of different mutant strains on various beta-glucosides as the sole carbon source. Effect of chbG deletion on transcriptional activation of the chb promoter in Cel+ mutants carrying a deletion of nagC and different activating mutations in chbR, overview. The Vibrio cholerae homologue of chbG can rescue the effect of the Escherichia coli chbG mutation [Escherichia coli]; N137K/K184E (site-directed mutagenesis) [Escherichia coli]; N238S (site-directed mutagenesis) [Escherichia coli]; S134P (site-directed mutagenesis) [Escherichia coli]
pH optimum: 7 (assay at) [Escherichia coli]
Temperature optimum: 37 °C (assay at) [Escherichia coli]
Cloning: gene chbG or ydjC, encoded in the chb operon, DNA and amino acid sequence determination and analysis [Escherichia coli]
Names used: ChbG [Escherichia coli]; chitooligosaccharide deacetylase [Escherichia coli]

Nakamura, T.; Yonezawa, Y.; Tsuchiya, Y.; Niiyama, M.; Ida, K.; Oshima, M.; Morita, J.; Uegaki, K. Substrate recognition of N,N'-diacetylchitobiose deacetylase from Pyrococcus horikoshii (2016), J. Struct. Biol., 195, 286-293 .
Organisms: Pyrococcus horikoshii, Pyrococcus horikoshii ATCC 700860, Pyrococcus horikoshii DSM 12428, Pyrococcus horikoshii JCM 9974, Pyrococcus horikoshii NBRC 100139, Pyrococcus horikoshii OT-3
Protein: PH0499 (O58235) [Pyrococcus horikoshii, Pyrococcus horikoshii ATCC 700860, Pyrococcus horikoshii DSM 12428, Pyrococcus horikoshii JCM 9974, Pyrococcus horikoshii NBRC 100139, Pyrococcus horikoshii OT-3]
Natural substrates and products: N,N'-diacetylchitobiose + H2O -> N-acetyl-beta-D-glucosaminyl-D-glucosamine + acetate [Pyrococcus horikoshii, Pyrococcus horikoshii DSM 12428, Pyrococcus horikoshii NBRC 100139, Pyrococcus horikoshii JCM 9974, Pyrococcus horikoshii ATCC 700860, Pyrococcus horikoshii OT-3]
Substrates and products: N,N'-diacetylchitobiose + H2O -> N-acetyl-beta-D-glucosaminyl-(1->4)-D-glucosamine + acetate [Pyrococcus horikoshii, Pyrococcus horikoshii DSM 12428, Pyrococcus horikoshii NBRC 100139, Pyrococcus horikoshii JCM 9974, Pyrococcus horikoshii ATCC 700860, Pyrococcus horikoshii OT-3]; N-acetyl-D-glucosamine + H2O -> D-glucosamine + acetate [Pyrococcus horikoshii, Pyrococcus horikoshii DSM 12428, Pyrococcus horikoshii NBRC 100139, Pyrococcus horikoshii JCM 9974, Pyrococcus horikoshii ATCC 700860, Pyrococcus horikoshii OT-3]
Metals and ions: Zn2+ (the Ph-Dac crystal structure contains a phosphate ion bound to the metal ion, catalytic Zn2+) [Pyrococcus horikoshii]
Function: evolution (the enzyme belongs to carbohydrate esterase (CE) family 14) [Pyrococcus horikoshii]; metabolism (N,N'-diacetylchitobiose deacetylase (Dac) belongs to the CE-14 family and plays a role in the chitinolytic pathway in archaea by deacetylating N,N'-diacetylchitobiose (GlcNAc2), which is the end product of chitinase) [Pyrococcus horikoshii]; enzyme structure analysis and modelling, molecular dynamics simulation [Pyrococcus horikoshii]
Subunits: hexamer (dimer of trimers) [Pyrococcus horikoshii]; the Pyrococcus Dac enzyme forms a homohexamer composed of two trimers. A deep cleft exists between two polypeptides in each trimeric assembly, with the central Zn being chelated at the bottom by two His residues and one Asp residue. Determination, analysis and modelling of tertiary structure of Ph-Dac [Pyrococcus horikoshii]
pH optimum: 7 (assay at) [Pyrococcus horikoshii]
Temperature optimum: 25 °C (assay at) [Pyrococcus horikoshii]
Crystal structure: hanging drop vapor-diffusion method, the crystal structure of the enzyme in complex with 2-deoxy-2-methylphosphoramido-D-glucose demonstrates that Arg92, Asp115, and His152 side chains interact with hydroxyl groups of the glucose moiety of the non-reducing-end GlcNAc residue [Pyrococcus horikoshii]; purified enzyme in complex with 2-deoxy-2-methylphosphoramido-D-glucose, hanging drop vapor diffusion method, mixing of 0.001 ml of 20 mg/ml protein in 10 mM MPG, 20 mM Tris-HCl, pH 8.1, and 150 mM NaCl, with 0.001 ml of reservoir solution containing either 0.4 M ammonium phosphate (reservoir 1) or 100 mM sodium acetate, pH 4.6, 10 mM CoCl2, and 1 M 1,6-hexanediol (reservoir 2), equilibration against 0.4 ml of reservoir solution, 20°C, X-ray diffraction structure determiantion and analysis at 1.8-1.9 A resolution, modelling [Pyrococcus horikoshii]
Names used: CE-14 deacetylase [Pyrococcus horikoshii]; Dac [Pyrococcus horikoshii]; N,N'-diacetylchitobiose deacetylase [Pyrococcus horikoshii]; Ph-Dac [Pyrococcus horikoshii]; PH0499 [Pyrococcus horikoshii]

Jiang, Z.; Niu, T.; Lv, X.; Liu, Y.; Li, J.; Lu, W.; Du, G.; Chen, J.; Liu, L. Secretory expression fine-tuning and directed evolution of diacetylchitobiose deacetylase by Bacillus subtilis (2019), Appl. Environ. Microbiol., 85, e01076-19 .
Organisms: Pyrococcus horikoshii, Pyrococcus horikoshii ATCC 700860, Pyrococcus horikoshii DSM 12428, Pyrococcus horikoshii JCM 9974, Pyrococcus horikoshii NBRC 100139, Pyrococcus horikoshii OT-3
Protein: PH0499 (O58235) [Pyrococcus horikoshii, Pyrococcus horikoshii ATCC 700860, Pyrococcus horikoshii DSM 12428, Pyrococcus horikoshii JCM 9974, Pyrococcus horikoshii NBRC 100139, Pyrococcus horikoshii OT-3]
Natural substrates and products: N,N'-diacetylchitobiose + H2O -> N-acetyl-beta-D-glucosaminyl-(1->4)-D-glucosamine + acetate [Pyrococcus horikoshii, Pyrococcus horikoshii DSM 12428, Pyrococcus horikoshii NBRC 100139, Pyrococcus horikoshii JCM 9974, Pyrococcus horikoshii ATCC 700860, Pyrococcus horikoshii OT-3]
KM: 5.19 mM for N,N'-diacetylchitobiose (pH 8.0, 37°C, mutant R157T) [Pyrococcus horikoshii]; 5.34 mM for N,N'-diacetylchitobiose (pH 8.0, 37°C, mutant R157H) [Pyrococcus horikoshii]; 5.39 mM for N,N'-diacetylchitobiose (pH 8.0, 37°C, mutant R157W) [Pyrococcus horikoshii]; 7.04 mM for N,N'-diacetylchitobiose (pH 8.0, 37°C, wild-type enzyme) [Pyrococcus horikoshii]
Specific activity: 2047.3 µmol/min/mg (pH 8.0, 37°C, purified wild-type enzyme) [Pyrococcus horikoshii]; 3112.2 µmol/min/mg (pH 8.0, 37°C, purified mutant R157T) [Pyrococcus horikoshii]
Function: evolution (the enzyme belongs to the carbohydrate esterase family 14) [Pyrococcus horikoshii]; metabolism (diacetylchitobiose deacetylase works in the chitin degradation pathway in combination with glucosaminidase to hydrolyze diacetylchitobiose (GlcNAc2) to glucosamine (GlcN). First, the N-acetyl group of GlcNAc2 is catalyzed by Dac from the nonreducing end residue N-acetylglucosamine (GlcNAc) of GlcNAc2 and generates the product GlcN-GlcNAc, the product (GlcNGlcNAc) is then hydrolyzed by glucosaminidase following degradation into GlcN and GlcNAc. Finally, the resulting monomer GlcNAc is catalyzed by Dac to generate GlcN) [Pyrococcus horikoshii]; physiological function (the diacetylchitobiose deacetylase (Dac) plays an important role in a unique chitin degradation pathway in Archaea) [Pyrococcus horikoshii]
Variants: R157H (site-directed mutagenesis, the mutant exhibits increased specific activity compared to the wild-type) [Pyrococcus horikoshii]; R157T (site-directed mutagenesis, the mutant R157T exhibits much higher specific activity than the wild-type. Achievement of efficient secretory production and improvement of the catalytic efficiency of diacetylchitobiose deacetylase in Bacillus subtilis) [Pyrococcus horikoshii]; R157W (site-directed mutagenesis, the mutant exhibits increased specific activity compared to the wild-type) [Pyrococcus horikoshii]
Subunits: x * 32000, recombinant enzyme, SDS-PAGE [Pyrococcus horikoshii]
pH optimum: 8 (assay at) [Pyrococcus horikoshii]
Temperature optimum: 37 °C (assay at) [Pyrococcus horikoshii]
Thermal stability: 85 °C (purified recombinant enzyme, 30 min, stable) [Pyrococcus horikoshii]
Cloning: gene PH0499, recombinant expression of wild-type and mutants in Bacillus subtilis strain WB600 under control of the HpaII promoter and secreteion as extracellular enzymes, screening of signal peptides from Bacillus subtilis for optimal expression. The signal peptide YncM achieves the highest extracellular diacetylchitobiose deacetylase activity of 13.5 U/ml. Subcloning in Escherichia coli. Quantitative real-time PCR expression analysis. Method optimization, overview [Pyrococcus horikoshii]
Purification: recombinant engineered extracellular enzyme mutant enzymes from Bacillus subtilis by anion exchange chromatography [Pyrococcus horikoshii]
Application: synthesis (Dac is a key enzyme used in the biodegradation of chitin and chitosan to produce chitosan oligosaccharides and monosaccharides) [Pyrococcus horikoshii]
Names used: Dac [Pyrococcus horikoshii]; diacetylchitobiose deacetylase [Pyrococcus horikoshii]; PH0499 [Pyrococcus horikoshii]